Melanin (Homo sapiens): relations recorded in Recon X
These relations were computed from reaction records, so a cited paper may support only one of the underlying steps.

Melanin is produced from 5,6-dihydroxyindole-2-carboxylate [PMID 9434945].